Regulation of fluid and salt transport by the cGK2 signal pathway in epithelial cells
Transepithelial Fluid and Salt Re-Absorption Regulated by cGK2 Signals. Jianjun Chang, et al. Int J Mol Sci. 2018 Mar;19(3):881. PMC5877742, Figure 1

Regulation of fluid and salt transport by the cGK2 signal pathway in epithelial cells. Abbreviations: NP, natriuretic peptide; NO, nitric oxide; pGC, particulate guanylyl cyclase; sGC, soluble guanylyl cyclase; cGMP, cyclic guanosine monophosphates; GTP, guanosinetriphosphate; cGK2, cGMP-dependent protein kinase isoform 2; ENaC, epithelial sodium channel; M1 and M2, helical transmembrane domains; ABS, amiloride binding site; AQPs, aquaporins; CFTR, cystic fibrosis transmembrane conductance regulator; TMD1 and TMD2, transmembrane-spanning domains; NBD1 and NBD2, nucleotide-binding domains; R domain, regulatory domain; Na+-K+-ATPase, sodium potassium adenosine triphosphatase; NHE, Na+/H+ exchanger; pink circles, ion transport and inhibitor binding sites; orange circles, ion transport and binding sites; yellow circles, inhibitor binding sites; green arrows, direcction of transport; oriange arrows, direction of regulation; blue arrow, direction of reaction process; black arrows, direction of enlarged viewing.
